One subsystem of Published model iRS605_fixed, a genome-scale metabolic model of an organism that the file does not name: 59 reactions.
The model file names no subsystems; reactions are grouped by the subsystem or pathway that their identifiers have in BiGG, VMH, KEGG or MetaCyc, so a group may be only a fragment of its pathway.

1. 4-amino-4-deoxychorismate synthase, EC 2.6.1.85
   Chorismate + L-Glutamine -> 4-amino-4-deoxychorismate + L-Glutamate  (cytosol)

2. 4-aminobenzoate synthase, EC 4.1.3.38
   4-amino-4-deoxychorismate -> 4-Aminobenzoate + H+ + Pyruvate  (cytosol)

3. 1-deoxy-D-xylulose 5-phosphate synthase, EC 2.2.1.7
   Glyceraldehyde 3-phosphate + H+ + Pyruvate -> CO2 + 1-deoxy-D-xylulose 5-phosphate  (cytosol)

4. thiazole phosphate synthesis
   ATP + L-Cysteine + 1-deoxy-D-xylulose 5-phosphate + L-Tyrosine -> 4-Hydroxy-benzyl alcohol + 4-Methyl-5-(2-phosphoethyl)-thiazole + L-Alanine + AMP + CO2 + H2O + H+ + Diphosphate  (cytosol)

5. dihydrofolate synthase, EC 6.3.2.12, 6.3.2.17
   ATP + Dihydropteroate + L-Glutamate -> ADP + 7,8-Dihydrofolate + H+ + Phosphate  (cytosol)

6. dihydrofolate reductase, EC 1.5.1.3
   7,8-Dihydrofolate + H+ + NADPH <-> NADP+ + 5,6,7,8-Tetrahydrofolate  (cytosol)

7. Glutamyl-tRNA synthetase, EC 6.1.1, 6.1.1.17, 6.1.1.24
   ATP + L-Glutamate + tRNA (Glu) -> AMP + L-Glutamyl-tRNA(Glu) + Diphosphate  (cytosol)

8. glutamyl-tRNA reductase, EC 1.2.1.70
   L-Glutamyl-tRNA(Glu) + H+ + NADPH -> L-Glutamate 1-semialdehyde + NADP+ + tRNA (Glu)  (cytosol)

9. aspartate 1-decarboxylase, EC 4.1.1.11, 4.1.1.15
   L-Aspartate + H+ -> beta-Alanine + CO2  (cytosol)

10. pantothenate synthase, EC 6.3.2.1
   beta-Alanine + ATP + (R)-Pantoate -> AMP + H+ + (R)-Pantothenate + Diphosphate  (cytosol)

11. pantothenate kinase, EC 2.7.1.33
   ATP + (R)-Pantothenate -> D-4'-Phosphopantothenate + ADP + H+  (cytosol)

12. phosphopantothenate-cysteine ligase, EC 6.3.2.5
   D-4'-Phosphopantothenate + CTP + L-Cysteine -> N-((R)-4-Phosphopantothenoyl)-L-cysteine + CMP + H+ + Diphosphate  (cytosol)

13. phosphopantothenoylcysteine decarboxylase, EC 4.1.1.36
   N-((R)-4-Phosphopantothenoyl)-L-cysteine + H+ -> CO2 + Pantetheine 4'-phosphate  (cytosol)

14. L-aspartate oxidase, EC 1.4.3.16
   L-Aspartate + O2 -> Hydrogen peroxide + H+ + Iminoaspartate  (cytosol)

15. quinolinate synthase, EC 2.5.1.72
   Dihydroxyacetone phosphate + Iminoaspartate -> 2 H2O + Phosphate + Quinolinate  (cytosol)

16. nicotinate-nucleotide diphosphorylase (carboxylating), EC 2.4.2.19
   2 H+ + 5-Phospho-alpha-D-ribose 1-diphosphate + Quinolinate -> CO2 + Nicotinate D-ribonucleotide + Diphosphate  (cytosol)

17. chorismate pyruvate lyase, EC 4.1.3.40
   Chorismate -> 4-Hydroxybenzoate + Pyruvate  (cytosol)

18. 4-hydroxybenzoate octaprenyltransferase, EC 2.5.1.39
   4-Hydroxybenzoate + all-trans-Octaprenyl diphosphate -> 3-Octaprenyl-4-hydroxybenzoate + Diphosphate  (cytosol)

19. 3,4-Dihydroxy-2-butanone-4-phosphate, EC 4.1.99.12
   D-Ribulose 5-phosphate -> 3,4-dihydroxy-2-butanone 4-phosphate + Formate + H+  (cytosol)

20. riboflavin synthase, EC 2.5.1.78, 2.5.1.9
   4-(1-D-Ribitylamino)-5-aminouracil + 3,4-dihydroxy-2-butanone 4-phosphate -> 6,7-Dimethyl-8-(1-D-ribityl)lumazine + 2 H2O + Phosphate  (cytosol)

21. riboflavin synthase, EC 2.5.1.9
   2 6,7-Dimethyl-8-(1-D-ribityl)lumazine -> 4-(1-D-Ribitylamino)-5-aminouracil + Riboflavin  (cytosol)

22. flavin reductase, EC 1.5.1.30, 1.5.1.41
   H+ + NADPH + Riboflavin -> NADP+ + Reduced riboflavin  (cytosol)

23. riboflavin kinase, EC 2.7.1.26
   ATP + Riboflavin -> ADP + flavin mononucleotide + H+  (cytosol)

24. FMN adenylyltransferase, EC 2.7.7.2
   ATP + flavin mononucleotide + H+ -> FAD + Diphosphate  (cytosol)

25. diaminohydroxyphosphoribosylaminopyrimidine deaminase, EC 3.5.4.26
   2,5-Diamino-6-hydroxy-4-(5'-phosphoribosylamino)-pyrimidine + H2O + H+ -> 5-Amino-6-(5'-phosphoribosylamino)uracil + Ammonium  (cytosol)

26. 5-amino-6-(5-phosphoribosylamino)uracil reductase, EC 1.1.1.193
   5-Amino-6-(5'-phosphoribosylamino)uracil + H+ + NADPH -> 5-Amino-6-(5'-phosphoribitylamino)uracil + NADP+  (cytosol)

27. pyrimidine phosphatase, EC 3.1.3.-, 3.1.3.104
   5-Amino-6-(5'-phosphoribitylamino)uracil + H2O -> 4-(1-D-Ribitylamino)-5-aminouracil + Phosphate  (cytosol)

28. 1-hydroxy-2-methyl-2-(E)-butenyl 4-diphosphate reductase (dmpp), EC 1.17.1.2
   1-hydroxy-2-methyl-2-(E)-butenyl 4-diphosphate + H+ + NADH -> Dimethylallyl diphosphate + H2O + NAD+  (cytosol)

29. dimethylallyltranstransferase, EC 2.5.1.1
   Dimethylallyl diphosphate + Isopentenyl diphosphate -> Geranyl diphosphate + Diphosphate  (cytosol)

30. geranyltranstransferase, EC 2.5.1.10
   Geranyl diphosphate + Isopentenyl diphosphate -> Farnesyl diphosphate + Diphosphate  (cytosol)

31. Octaprenyl pyrophosphate synthase, EC 2.5.1.90
   Farnesyl diphosphate + 5 Isopentenyl diphosphate -> all-trans-Octaprenyl diphosphate + 5 Diphosphate  (cytosol)

32. Undecaprenyl diphosphate synthase, EC 2.5.1, 2.5.1.31, 2.5.1.
   Farnesyl diphosphate + 8 Isopentenyl diphosphate -> 8 Diphosphate + Undecaprenyl diphosphate  (cytosol)

33. 3-Dimethylubiquinonol 3-methyltransferase, EC 2.1.1.64
   2-Octaprenyl-3-methyl-5-hydroxy-6-methoxy-1,4-benzoquinol + S-Adenosyl-L-methionine -> S-Adenosyl-L-homocysteine + H+ + Ubiquinol-8  (cytosol)

34. dephospho-CoA kinase, EC 2.7.1.24
   ATP + Dephospho-CoA -> ADP + CoA + H+  (cytosol)

35. glutathione synthase, EC 6.3.2.3
   ATP + gamma-L-Glutamyl-L-cysteine + Glycine -> ADP + Reduced glutathione + H+ + Phosphate  (cytosol)

36. GTP cyclohydrolase I, EC 3.5.4.16
   GTP + H2O -> 2-Amino-4-hydroxy-6-(erythro-1,2,3-trihydroxypropyl)dihydropteridine triphosphate + Formate + H+  (cytosol)

37. Dihydroneopterin triphosphate pyrophosphatase, EC 3.6.1.67
   2-Amino-4-hydroxy-6-(erythro-1,2,3-trihydroxypropyl)dihydropteridine triphosphate + H2O -> Dihydroneopterin monophosphate + H+ + Diphosphate  (cytosol)

38. GTP diphosphokinase, EC 2.7.6.5
   ATP + GTP -> AMP + Guanosine 3'-diphosphate 5'-triphosphate + H+  (cytosol)

39. 1-hydroxy-2-methyl-2-(E)-butenyl 4-diphosphate reductase (ipdp), EC 1.17.1.2
   1-hydroxy-2-methyl-2-(E)-butenyl 4-diphosphate + H+ + NADH -> H2O + Isopentenyl diphosphate + NAD+  (cytosol)

40. 2-C-methyl-D-erythritol 4-phosphate cytidylyltransferase, EC 2.7.7.60
   2-C-methyl-D-erythritol 4-phosphate + CTP + H+ -> 4-(cytidine 5'-diphospho)-2-C-methyl-D-erythritol + Diphosphate  (cytosol)

41. 4-(cytidine 5'-diphospho)-2-C-methyl-D-erythritol kinase, EC 2.7.1.148
   4-(cytidine 5'-diphospho)-2-C-methyl-D-erythritol + ATP -> 2-phospho-4-(cytidine 5'-diphospho)-2-C-methyl-D-erythritol + ADP + H+  (cytosol)

42. 2-C-methyl-D-erythritol 2,4-cyclodiphosphate synthase, EC 4.6.1.12
   2-phospho-4-(cytidine 5'-diphospho)-2-C-methyl-D-erythritol -> 2-C-methyl-D-erythritol 2,4-cyclodiphosphate + CMP  (cytosol)

43. 3-methyl-2-oxobutanoate hydroxymethyltransferase, EC 2.1.2.11
   3-Methyl-2-oxobutanoate + H2O + 5,10-Methylenetetrahydrofolate -> 2-Dehydropantoate + 5,6,7,8-Tetrahydrofolate  (cytosol)

44. 2-dehydropantoate 2-reductase, EC 1.1.1.169
   2-Dehydropantoate + H+ + NADPH -> NADP+ + (R)-Pantoate  (cytosol)

45. NAD diphosphatase, EC 3.6.1.22, 3.6.1.9
   H2O + NAD+ -> AMP + 2 H+ + NMN  (cytosol)

46. NAD kinase, EC 2.7.1.23
   ATP + NAD+ -> ADP + H+ + NADP+  (cytosol)

47. NADP phosphatase, EC 3.1.3.-, 3.1.3.1, 3.1.3.2
   H2O + NADP+ -> NAD+ + Phosphate  (cytosol)

48. NAD synthase (nh4), EC 6.3.1.5, 6.3.5.1
   ATP + Deamino-NAD+ + Ammonium -> AMP + H+ + NAD+ + Diphosphate  (cytosol)

49. nmn hydrolysis, EC 3.1.3.-, 3.1.3.5
   H2O + NMN -> Phosphate + N-Ribosylnicotinamide  (extracellular space)

50. 2-octaprenyl-6-methoxyphenol hydroxylase
   2-Octaprenyl-6-methoxyphenol + 0.5 O2 -> 2-Octaprenyl-6-methoxy-1,4-benzoquinol  (cytosol)

51. 2-Octaprenyl-6-methoxy-benzoquinol methylase, EC 2.1.1.201
   2-Octaprenyl-6-methoxy-1,4-benzoquinol + S-Adenosyl-L-methionine -> 2-Octaprenyl-3-methyl-6-methoxy- 1,4-benzoquinol + S-Adenosyl-L-homocysteine + H+  (cytosol)

52. 2-Octaprenylphenol hydroxylase
   2-Octaprenylphenol + 0.5 O2 -> 2-Octaprenyl-6-hydroxyphenol  (cytosol)

53. porphobilinogen synthase, EC 4.2.1.24
   2 5-Amino-4-oxopentanoate -> 2 H2O + H+ + Porphobilinogen  (cytosol)

54. hydroxymethylbilane synthase, EC 2.5.1.61, 4.3.1.8
   H2O + 4 Porphobilinogen -> Hydroxymethylbilane + 4 Ammonium  (cytosol)

55. o-succinylbenzoate-CoA ligase, EC 6.2.1.26
   ATP + CoA + o-Succinylbenzoate -> AMP + Diphosphate + O-Succinylbenzoyl-CoA  (cytosol)

56. uroporphyrinogen decarboxylase (uroporphyrinogen III), EC 4.1.1.37
   4 H+ + Uroporphyrinogen III -> 4 CO2 + Coproporphyrinogen III  (cytosol)

57. coproporphyrinogen oxidase, EC 1.3.3.3
   Coproporphyrinogen III + 2 H+ + O2 -> 2 CO2 + 2 H2O + Protoporphyrinogen IX  (cytosol)

58. protoporphyrinogen oxidase, EC 1.3.3.4
   1.5 O2 + Protoporphyrinogen IX -> 3 H2O + Protoporphyrin  (cytosol)

59. Heme B synthesis reaction, EC 4.99.1.1
   Fe2+ + Protoporphyrin -> H+ + Protoheme  (cytosol)

Subsystem: Cofactor and Prosthetic Group Biosynthesis